Organosulfur degradation in Danio rerio (Zebrafish) (Brachydanio rerio)

Class: Organosulfur degradation

Member: Methanethiol oxidase, gene selenbp1, UniProt Q6PHD9, EC 1.8.3.4
  methanethiol + O2 + H2O = hydrogen sulfide + formaldehyde + H2O2 + H(+) [RHEA:11812]
  Location: Nucleus. Cytoplasm, cytosol. Membrane; Peripheral membrane protein
  Evidence for the pathway: by similarity
